Regulon: PAS_chr4_0487 regulon
Organism: Komagataella phaffii GS115
Source: YEASTRACT+ (part 2 of 2)
Targets: 2412 genes: 5 with DNA binding evidence, 2411 with expression evidence, 4 with both
Sign: positive means that the factor raises the gene's expression
Systematic name: PAS_chr4_0487
Product: Carbon source-responsive zinc-finger transcription factor

PAS_chr2-1_0713, PAS_chr2-1_0715, PAS_chr2-1_0718, PAS_chr2-1_0721, PAS_chr2-1_0722, PAS_chr2-1_0723, PAS_chr2-1_0724, PAS_chr2-1_0726, PAS_chr2-1_0730, PAS_chr2-1_0731, PAS_chr2-1_0733, PAS_chr2-1_0736, PAS_chr2-1_0737, PAS_chr2-1_0739, PAS_chr2-1_0745, PAS_chr2-1_0746, PAS_chr2-1_0747, PAS_chr2-1_0748, PAS_chr2-1_0750, PAS_chr2-1_0753, PAS_chr2-1_0883, PAS_chr2-1_0884, PAS_chr2-1_0755, PAS_chr2-1_0756, PAS_chr2-1_0757,
PAS_chr2-1_0759, PAS_chr2-1_0885, PAS_chr2-1_0886, PAS_chr2-1_0763, PAS_chr2-1_0774, PAS_chr2-1_0775, PAS_chr2-1_0776, PAS_chr2-1_0779, PAS_chr2-1_0780, PAS_chr2-1_0890, PAS_chr2-1_0784, PAS_chr2-1_0786, PAS_chr2-1_0787, PAS_chr2-1_0792, PAS_chr2-1_0794, PAS_chr2-1_0799, PAS_chr2-1_0801, PAS_chr2-2_0439, PAS_chr2-2_0438, PAS_chr2-2_0431, PAS_chr2-2_0430, PAS_chr2-2_0428, PAS_chr2-2_0424, PAS_chr2-2_0423, PAS_chr2-2_0419,
PAS_chr2-2_0415, PAS_chr2-2_0497, PAS_chr2-2_0410, PAS_chr2-2_0496, PAS_chr2-2_0401, PAS_chr2-2_0400, PAS_chr2-2_0395, PAS_chr2-2_0393, PAS_chr2-2_0391, PAS_chr2-2_0385, PAS_chr2-2_0384, PAS_chr2-2_0383, PAS_chr2-2_0382, PAS_chr2-2_0381, PAS_chr2-2_0380, PAS_chr2-2_0379, PAS_chr2-2_0377, PAS_chr2-2_0375, PAS_chr2-2_0374, PAS_chr2-2_0372, PAS_chr2-2_0371, PAS_chr2-2_0370, PAS_chr2-2_0367, PAS_chr2-2_0364, PAS_chr2-2_0359,
PAS_chr2-2_0355, PAS_chr2-2_0352, PAS_chr2-2_0345, PAS_chr2-2_0344, PAS_chr2-2_0343, PAS_chr2-2_0342, PAS_chr2-2_0341, PAS_chr2-2_0340, PAS_chr2-2_0338, PAS_chr2-2_0334, PAS_chr2-2_0333, PAS_chr2-2_0332, PAS_chr2-2_0330, PAS_chr2-2_0329, PAS_chr2-2_0326, PAS_chr2-2_0325, PAS_chr2-2_0323, PAS_chr2-2_0318, PAS_chr2-2_0316, PAS_chr2-2_0314, PAS_chr2-2_0313, PAS_chr2-2_0311, PAS_chr2-2_0310, PAS_chr2-2_0306, PAS_chr2-2_0305,
PAS_chr2-2_0303, PAS_chr2-2_0302, PAS_chr2-2_0298, PAS_chr2-2_0297, PAS_chr2-2_0294, PAS_chr2-2_0289, PAS_chr2-2_0286, PAS_chr2-2_0487, PAS_chr2-2_0283, PAS_chr2-2_0282, PAS_chr2-2_0279, PAS_chr2-2_0278, PAS_chr2-2_0277, PAS_chr2-2_0276, PAS_chr2-2_0485, PAS_chr2-2_0275, PAS_chr2-2_0274, PAS_chr2-2_0273, PAS_chr2-2_0271, PAS_chr2-2_0270, PAS_chr2-2_0267, PAS_chr2-2_0264, PAS_chr2-2_0261, PAS_chr2-2_0256, PAS_chr2-2_0254,
PAS_chr2-2_0482, PAS_chr2-2_0252, PAS_chr2-2_0251, PAS_chr2-2_0481, PAS_chr2-2_0247, PAS_chr2-2_0480, PAS_chr2-2_0240, PAS_chr2-2_0238, PAS_chr2-2_0235, PAS_chr2-2_0233, PAS_chr2-2_0232, PAS_chr2-2_0229, PAS_chr2-2_0228, PAS_chr2-2_0227, PAS_chr2-2_0226, PAS_chr2-2_0224, PAS_chr2-2_0475, PAS_chr2-2_0220, PAS_chr2-2_0219, PAS_chr2-2_0216, PAS_chr2-2_0215, PAS_chr2-2_0213, PAS_chr2-2_0212, PAS_chr2-2_0211, PAS_chr2-2_0209,
PAS_chr2-2_0207, PAS_chr2-2_0206, PAS_chr2-2_0203, PAS_chr2-2_0200, PAS_chr2-2_0199, PAS_chr2-2_0197, PAS_chr2-2_0196, PAS_chr2-2_0194, PAS_chr2-2_0193, PAS_chr2-2_0192, PAS_chr2-2_0190, PAS_chr2-2_0189, PAS_chr2-2_0187, PAS_chr2-2_0186, PAS_chr2-2_0181, PAS_chr2-2_0470, PAS_chr2-2_0175, PAS_chr2-2_0174, PAS_chr2-2_0172, PAS_chr2-2_0170, PAS_chr2-2_0467, PAS_chr2-2_0168, PAS_chr2-2_0167, PAS_chr2-2_0166, PAS_chr2-2_0165,
PAS_chr2-2_0466, PAS_chr2-2_0163, PAS_chr2-2_0465, PAS_chr2-2_0463, PAS_chr2-2_0153, PAS_chr2-2_0152, PAS_chr2-2_0147, PAS_chr2-2_0145, PAS_chr2-2_0138, PAS_chr2-2_0135, PAS_chr2-2_0134, PAS_chr2-2_0129, PAS_chr2-2_0126, PAS_chr2-2_0125, PAS_chr2-2_0124, PAS_chr2-2_0123, PAS_chr2-2_0122, PAS_chr2-2_0119, PAS_chr2-2_0117, PAS_chr2-2_0116, PAS_chr2-2_0461, PAS_chr2-2_0110, PAS_chr2-2_0109, PAS_chr2-2_0108, PAS_chr2-2_0107,
PAS_chr2-2_0106, PAS_chr2-2_0102, PAS_chr2-2_0101, PAS_chr2-2_0100, PAS_chr2-2_0097, PAS_chr2-2_0093, PAS_chr2-2_0089, PAS_chr2-2_0088, PAS_chr2-2_0087, PAS_chr2-2_0086, PAS_chr2-2_0085, PAS_chr2-2_0459, PAS_chr2-2_0084, PAS_chr2-2_0080, PAS_chr2-2_0077, PAS_chr2-2_0074, PAS_chr2-2_0455, PAS_chr2-2_0073, PAS_chr2-2_0071, PAS_chr2-2_0070, PAS_chr2-2_0068, PAS_chr2-2_0067, PAS_chr2-2_0065, PAS_chr2-2_0064, PAS_chr2-2_0063,
PAS_chr2-2_0062, PAS_chr2-2_0058, PAS_chr2-2_0057, PAS_chr2-2_0056, PAS_chr2-2_0054, PAS_chr2-2_0052, PAS_chr2-2_0051, PAS_chr2-2_0048, PAS_chr2-2_0047, PAS_chr2-2_0045, PAS_chr2-2_0044, PAS_chr2-2_0043, PAS_chr2-2_0042, PAS_chr2-2_0041, PAS_chr2-2_0036, PAS_chr2-2_0035, PAS_chr2-2_0033, PAS_chr2-2_0031, PAS_chr2-2_0029, PAS_chr2-2_0449, PAS_chr2-2_0028, PAS_chr2-2_0027, PAS_chr2-2_0025, PAS_chr2-2_0024, PAS_chr2-2_0022,
PAS_chr2-2_0019, PAS_chr2-2_0018, PAS_chr2-2_0017, PAS_chr2-2_0014, PAS_chr2-2_0013, PAS_chr2-2_0005, PAS_chr3_0005, PAS_chr3_0006, PAS_chr3_0012, PAS_chr3_0015, PAS_chr3_0018, PAS_chr3_0028, PAS_chr3_0029, PAS_chr3_0032, PAS_chr3_0035, PAS_chr3_0038, PAS_chr3_0039, PAS_chr3_0040, PAS_chr3_0042, PAS_chr3_0050, PAS_chr3_0051, PAS_chr3_0053, PAS_chr3_0054, PAS_chr3_0055, PAS_chr3_0056,
PAS_chr3_0057, PAS_chr3_0058, PAS_chr3_1148, PAS_chr3_0062, PAS_chr3_0064, PAS_chr3_0065, PAS_chr3_0067, PAS_chr3_0069, PAS_chr3_0071, PAS_chr3_0072, PAS_chr3_1150, PAS_chr3_0073, PAS_chr3_1151, PAS_chr3_0074, PAS_chr3_1152, PAS_chr3_0075, PAS_chr3_0076, PAS_chr3_0080, PAS_chr3_0082, PAS_chr3_0085, PAS_chr3_0086, PAS_chr3_0087, PAS_chr3_0089, PAS_chr3_0091, PAS_chr3_0092,
PAS_chr3_0095, PAS_chr3_0096, PAS_chr3_0097, PAS_chr3_0098, PAS_chr3_0099, PAS_chr3_0101, PAS_chr3_0103, PAS_chr3_0104, PAS_chr3_0107, PAS_chr3_0112, PAS_chr3_0121, PAS_chr3_0122, PAS_chr3_0123, PAS_chr3_0124, PAS_chr3_0126, PAS_chr3_0127, PAS_chr3_0130, PAS_chr3_0131, PAS_chr3_0132, PAS_chr3_0134, PAS_chr3_0135, PAS_chr3_0140, PAS_chr3_1155, PAS_chr3_0141, PAS_chr3_0143,
PAS_chr3_0147, PAS_chr3_0156, PAS_chr3_0159, PAS_chr3_0160, PAS_chr3_0161, PAS_chr3_0162, PAS_chr3_0165, PAS_chr3_0166, PAS_chr3_1157, PAS_chr3_0167, PAS_chr3_1158, PAS_chr3_0170, PAS_chr3_0174, PAS_chr3_0175, PAS_chr3_0177, PAS_chr3_0180, PAS_chr3_0181, PAS_chr3_0182, PAS_chr3_0183, PAS_chr3_0185, PAS_chr3_0186, PAS_chr3_0187, PAS_chr3_0188, PAS_chr3_0193, PAS_chr3_0197,
PAS_chr3_0198, PAS_chr3_0200, PAS_chr3_0202, PAS_chr3_0206, PAS_chr3_1161, PAS_chr3_0210, PAS_chr3_0211, PAS_chr3_0213, PAS_chr3_0214, PAS_chr3_0216, PAS_chr3_0219, PAS_chr3_0220, PAS_chr3_0225, PAS_chr3_0227, PAS_chr3_0228, PAS_chr3_0230, PAS_chr3_1169, PAS_chr3_0231, PAS_chr3_0233, PAS_chr3_1170, PAS_chr3_0240, PAS_chr3_0245, PAS_chr3_0248, PAS_chr3_0250, PAS_chr3_0253,
PAS_chr3_0256, PAS_chr3_0257, PAS_chr3_0259, PAS_chr3_0261, PAS_chr3_0262, PAS_chr3_0263, PAS_chr3_0265, PAS_chr3_1173, PAS_chr3_0268, PAS_chr3_0271, PAS_chr3_0277, PAS_chr3_0281, PAS_chr3_0283, PAS_chr3_0288, PAS_chr3_0289, PAS_chr3_0290, PAS_chr3_0297, PAS_chr3_0301, PAS_chr3_0305, PAS_chr3_0306, PAS_chr3_0313, PAS_chr3_0317, PAS_chr3_0318, PAS_chr3_0320, PAS_chr3_0324,
PAS_chr3_0329, PAS_chr3_0331, PAS_chr3_0333, PAS_chr3_0335, PAS_chr3_0336, PAS_chr3_0337, PAS_chr3_0339, PAS_chr3_1177, PAS_chr3_0340, PAS_chr3_0341, PAS_chr3_0342, PAS_chr3_1178, PAS_chr3_0343, PAS_chr3_0345, PAS_chr3_0351, PAS_chr3_0352, PAS_chr3_0358, PAS_chr3_0359, PAS_chr3_0360, PAS_chr3_0361, PAS_chr3_0364, PAS_chr3_0365, PAS_chr3_0366, PAS_chr3_0368, PAS_chr3_0369,
PAS_chr3_0371, PAS_chr3_0374, PAS_chr3_0376, PAS_chr3_0378, PAS_chr3_0380, PAS_chr3_0381, PAS_chr3_0383, PAS_chr3_0384, PAS_chr3_0385, PAS_chr3_0386, PAS_chr3_1185, PAS_chr3_0387, PAS_chr3_0390, PAS_chr3_0394, PAS_chr3_0395, PAS_chr3_0397, PAS_chr3_0398, PAS_chr3_0399, PAS_chr3_0402, PAS_chr3_0407, PAS_chr3_0408, PAS_chr3_0409, PAS_chr3_0411, PAS_chr3_0415, PAS_chr3_0416,
PAS_chr3_0417, PAS_chr3_0419, PAS_chr3_0420, PAS_chr3_0421, PAS_chr3_0422, PAS_chr3_0423, PAS_chr3_0428, PAS_chr3_0431, PAS_chr3_0433, PAS_chr3_0434, PAS_chr3_0444, PAS_chr3_0450, PAS_chr3_0451, PAS_chr3_0453, PAS_chr3_0455, PAS_chr3_0456, PAS_chr3_0458, PAS_chr3_0460, PAS_chr3_0464, PAS_chr3_0466, PAS_chr3_0467, PAS_chr3_0468, PAS_chr3_0469, PAS_chr3_0475, PAS_chr3_0476,
PAS_chr3_0479, PAS_chr3_0480, PAS_chr3_0482, PAS_chr3_1193, PAS_chr3_0484, PAS_chr3_1194, PAS_chr3_0489, PAS_chr3_0494, PAS_chr3_0495, PAS_chr3_0503, PAS_chr3_1195, PAS_chr3_0504, PAS_chr3_0505, PAS_chr3_0506, PAS_chr3_1196, PAS_chr3_0508, PAS_chr3_0509, PAS_chr3_0512, PAS_chr3_0514, PAS_chr3_0516, PAS_chr3_0518, PAS_chr3_0526, PAS_chr3_0527, PAS_chr3_0530, PAS_chr3_0531,
PAS_chr3_0532, PAS_chr3_0533, PAS_chr3_0534, PAS_chr3_1197, PAS_chr3_0535, PAS_chr3_0537, PAS_chr3_0538, PAS_chr3_0540, PAS_chr3_0545, PAS_chr3_0546, PAS_chr3_0547, PAS_chr3_0548, PAS_chr3_0553, PAS_chr3_0559, PAS_chr3_0561, PAS_chr3_0562, PAS_chr3_0566, PAS_chr3_0567, PAS_chr3_0569, PAS_chr3_0571, PAS_chr3_0572, PAS_chr3_0573, PAS_chr3_0574, PAS_chr3_0575, PAS_chr3_0576,
PAS_chr3_0577, PAS_chr3_0578, PAS_chr3_0586, PAS_chr3_0587, PAS_chr3_0589, PAS_chr3_0590, PAS_chr3_0591, PAS_chr3_0594, PAS_chr3_0595, PAS_chr3_0598, PAS_chr3_0599, PAS_chr3_0600, PAS_chr3_0602, PAS_chr3_0604, PAS_chr3_0606, PAS_chr3_0607, PAS_chr3_0610, PAS_chr3_0614, PAS_chr3_0615, PAS_chr3_0622, PAS_chr3_0627, PAS_chr3_1204, PAS_chr3_0629, PAS_chr3_0630, PAS_chr3_0632,
PAS_chr3_1205, PAS_chr3_0633, PAS_chr3_0634, PAS_chr3_0635, PAS_chr3_0640, PAS_chr3_0641, PAS_chr3_0642, PAS_chr3_0646, PAS_chr3_0648, PAS_chr3_0649, PAS_chr3_0652, PAS_chr3_0659, PAS_chr3_0660, PAS_chr3_0662, PAS_chr3_0663, PAS_chr3_0667, PAS_chr3_0668, PAS_chr3_0669, PAS_chr3_0671, PAS_chr3_0674, PAS_chr3_1208, PAS_chr3_0675, PAS_chr3_0676, PAS_chr3_0678, PAS_chr3_0680,
PAS_chr3_0684, PAS_chr3_0688, PAS_chr3_0691, PAS_chr3_0693, PAS_chr3_1209, PAS_chr3_0697, PAS_chr3_0698, PAS_chr3_0699, PAS_chr3_0702, PAS_chr3_1211, PAS_chr3_0703, PAS_chr3_0704, PAS_chr3_0705, PAS_chr3_0708, PAS_chr3_0712, PAS_chr3_0717, PAS_chr3_0722, PAS_chr3_1213, PAS_chr3_0724, PAS_chr3_0725, PAS_chr3_0727, PAS_chr3_0730, PAS_chr3_0732, PAS_chr3_0733, PAS_chr3_0738,
PAS_chr3_0741, PAS_chr3_0743, PAS_chr3_0744, PAS_chr3_0748, PAS_chr3_0749, PAS_chr3_0752, PAS_chr3_0756, PAS_chr3_0760, PAS_chr3_0763, PAS_chr3_0769, PAS_chr3_0774, PAS_chr3_0775, PAS_chr3_0776, PAS_chr3_0777, PAS_chr3_0779, PAS_chr3_1220, PAS_chr3_1221, PAS_chr3_0782, PAS_chr3_0783, PAS_chr3_0784, PAS_chr3_0790, PAS_chr3_1222, PAS_chr3_0795, PAS_chr3_0798, PAS_chr3_0801,
PAS_chr3_0804, PAS_chr3_0808, PAS_chr3_0812, PAS_chr3_0816, PAS_chr3_0817, PAS_chr3_0818, PAS_chr3_0819, PAS_chr3_0822, PAS_chr3_1223, PAS_chr3_0823, PAS_chr3_0824, PAS_chr3_0826, PAS_chr3_0831, PAS_chr3_0836, PAS_chr3_0839, PAS_chr3_0840, PAS_chr3_0841, PAS_chr3_0842, PAS_chr3_0843, PAS_chr3_0845, PAS_chr3_0848, PAS_chr3_0851, PAS_chr3_1227, PAS_chr3_0854, PAS_chr3_0855,
PAS_chr3_0856, PAS_chr3_1228, PAS_chr3_0857, PAS_chr3_1229, PAS_chr3_0859, PAS_chr3_1230, PAS_chr3_0864, PAS_chr3_0866, PAS_chr3_1232, PAS_chr3_0868, PAS_chr3_0869, PAS_chr3_0871, PAS_chr3_0876, PAS_chr3_0880, PAS_chr3_0882, PAS_chr3_0888, PAS_chr3_0890, PAS_chr3_0891, PAS_chr3_0894, PAS_chr3_0896, PAS_chr3_0897, PAS_chr3_0898, PAS_chr3_1236, PAS_chr3_1237, PAS_chr3_0905,
PAS_chr3_0906, PAS_chr3_0916, PAS_chr3_0917, PAS_chr3_0918, PAS_chr3_0922, PAS_chr3_0926, PAS_chr3_0928, PAS_chr3_0929, PAS_chr3_0930, PAS_chr3_0931, PAS_chr3_0937, PAS_chr3_0940, PAS_chr3_0941, PAS_chr3_0943, PAS_chr3_1242, PAS_chr3_0944, PAS_chr3_0945, PAS_chr3_0950, PAS_chr3_0952, PAS_chr3_0960, PAS_chr3_0962, PAS_chr3_1243, PAS_chr3_0965, PAS_chr3_0966, PAS_chr3_1245,
PAS_chr3_0968, PAS_chr3_0970, PAS_chr3_0971, PAS_chr3_0973, PAS_chr3_0974, PAS_chr3_0975, PAS_chr3_0977, PAS_chr3_0979, PAS_chr3_0982, PAS_chr3_0983, PAS_chr3_0985, PAS_chr3_0986, PAS_chr3_0989, PAS_chr3_0990, PAS_chr3_0991, PAS_chr3_0997, PAS_chr3_1001, PAS_chr3_1004, PAS_chr3_1005, PAS_chr3_1006, PAS_chr3_1009, PAS_chr3_1010, PAS_chr3_1011, PAS_chr3_1012, PAS_chr3_1014,
PAS_chr3_1017, PAS_chr3_1020, PAS_chr3_1023, PAS_chr3_1247, PAS_chr3_1027, PAS_chr3_1031, PAS_chr3_1034, PAS_chr3_1037, PAS_chr3_1038, PAS_chr3_1040, PAS_chr3_1041, PAS_chr3_1042, PAS_chr3_1044, PAS_chr3_1045, PAS_chr3_1049, PAS_chr3_1052, PAS_chr3_1053, PAS_chr3_1054, PAS_chr3_1055, PAS_chr3_1057, PAS_chr3_1060, PAS_chr3_1063, PAS_chr3_1248, PAS_chr3_1069, PAS_chr3_1070,
PAS_chr3_1073, PAS_chr3_1075, PAS_chr3_1250, PAS_chr3_1076, PAS_chr3_1077, PAS_chr3_1079, PAS_chr3_1080, PAS_chr3_1253, PAS_chr3_1082, PAS_chr3_1083, PAS_chr3_1254, PAS_chr3_1088, PAS_chr3_1093, PAS_chr3_1097, PAS_chr3_1099, PAS_chr3_1100, PAS_chr3_1106, PAS_chr3_1256, PAS_chr3_1108, PAS_chr3_1110, PAS_chr3_1113, PAS_chr3_1115, PAS_chr3_1116, PAS_chr3_1117, PAS_chr3_1119,
PAS_chr3_1120, PAS_chr3_1257, PAS_chr3_1124, PAS_chr3_1126, PAS_chr3_1127, PAS_chr3_1129, PAS_chr3_1130, PAS_chr3_1132, PAS_chr3_1134, PAS_chr3_1259, PAS_chr3_1137, PAS_chr3_1138, PAS_chr3_1142, PAS_c131_0003, PAS_c131_0004, PAS_c131_0006, PAS_c131_0007, PAS_c131_0008, PAS_c131_0011, PAS_c131_0015, PAS_c131_0021, PAS_chr4_0003, PAS_chr4_0005, PAS_chr4_0006, PAS_chr4_0011,
PAS_chr4_0012, PAS_chr4_0014, PAS_chr4_0019, PAS_chr4_0021, PAS_chr4_0023, PAS_chr4_0024, PAS_chr4_0027, PAS_chr4_0029, PAS_chr4_0031, PAS_chr4_0033, PAS_chr4_0035, PAS_chr4_0042, PAS_chr4_0043, PAS_chr4_0044, PAS_chr4_0046, PAS_chr4_0050, PAS_chr4_0055, PAS_chr4_0058, PAS_chr4_0059, PAS_chr4_0060, PAS_chr4_0916, PAS_chr4_0066, PAS_chr4_0068, PAS_chr4_0069, PAS_chr4_0070,
PAS_chr4_0072, PAS_chr4_0086, PAS_chr4_0089, PAS_chr4_0091, PAS_chr4_0092, PAS_chr4_0096, PAS_chr4_0098, PAS_chr4_0102, PAS_chr4_0103, PAS_chr4_0109, PAS_chr4_0112, PAS_chr4_0113, PAS_chr4_0919, PAS_chr4_0116, PAS_chr4_0117, PAS_chr4_0920, PAS_chr4_0120, PAS_chr4_0121, PAS_chr4_0122, PAS_chr4_0125, PAS_chr4_0128, PAS_chr4_0129, PAS_chr4_0130, PAS_chr4_0131, PAS_chr4_0132,
PAS_chr4_0133, PAS_chr4_0136, PAS_chr4_0137, PAS_chr4_0141, PAS_chr4_0142, PAS_chr4_0143, PAS_chr4_0146, PAS_chr4_0148, PAS_chr4_0149, PAS_chr4_0153, PAS_chr4_0161, PAS_chr4_0921, PAS_chr4_0167, PAS_chr4_0169, PAS_chr4_0174, PAS_chr4_0176, PAS_chr4_0922, PAS_chr4_0177, PAS_chr4_0180, PAS_chr4_0181, PAS_chr4_0182, PAS_chr4_0186, PAS_chr4_0188, PAS_chr4_0191, PAS_chr4_0192,
PAS_chr4_0193, PAS_chr4_0194, PAS_chr4_0195, PAS_chr4_0924, PAS_chr4_0196, PAS_chr4_0200, PAS_chr4_0201, PAS_chr4_0202, PAS_chr4_0203, PAS_chr4_0205, PAS_chr4_0211, PAS_chr4_0215, PAS_chr4_0216, PAS_chr4_0217, PAS_chr4_0218, PAS_chr4_0219, PAS_chr4_0224, PAS_chr4_0225, PAS_chr4_0227, PAS_chr4_0231, PAS_chr4_0232, PAS_chr4_0239, PAS_chr4_0240, PAS_chr4_0242, PAS_chr4_0244,
PAS_chr4_0932, PAS_chr4_0246, PAS_chr4_0254, PAS_chr4_0256, PAS_chr4_0257, PAS_chr4_0258, PAS_chr4_0259, PAS_chr4_0261, PAS_chr4_0266, PAS_chr4_0270, PAS_chr4_0272, PAS_chr4_0273, PAS_chr4_0276, PAS_chr4_0277, PAS_chr4_0279, PAS_chr4_0283, PAS_chr4_0284, PAS_chr4_0940, PAS_chr4_0285, PAS_chr4_0286, PAS_chr4_0288, PAS_chr4_0292, PAS_chr4_0293, PAS_chr4_0294, PAS_chr4_0295,
PAS_chr4_0297, PAS_chr4_0299, PAS_chr4_0300, PAS_chr4_0942, PAS_chr4_0302, PAS_chr4_0303, PAS_chr4_0310, PAS_chr4_0313, PAS_chr4_0317, PAS_chr4_0323, PAS_chr4_0326, PAS_chr4_0329, PAS_chr4_0330, PAS_chr4_0332, PAS_chr4_0333, PAS_chr4_0334, PAS_chr4_0335, PAS_chr4_0336, PAS_chr4_0338, PAS_chr4_0341, PAS_chr4_0345, PAS_chr4_0347, PAS_chr4_0948, PAS_chr4_0348, PAS_chr4_0352,
PAS_chr4_0353, PAS_chr4_0354, PAS_chr4_0355, PAS_chr4_0359, PAS_chr4_0363, PAS_chr4_0367, PAS_chr4_0368, PAS_chr4_0951, PAS_chr4_0954, PAS_chr4_0955, PAS_chr4_0381, PAS_chr4_0384, PAS_chr4_0386, PAS_chr4_0387, PAS_chr4_0956, PAS_chr4_0389, PAS_chr4_0391, PAS_chr4_0392, PAS_chr4_0393, PAS_chr4_0394, PAS_chr4_0395, PAS_chr4_0397, PAS_chr4_0401, PAS_chr4_0402, PAS_chr4_0403,
PAS_chr4_0404, PAS_chr4_0405, PAS_chr4_0410, PAS_chr4_0413, PAS_chr4_0414, PAS_chr4_0415, PAS_chr4_0416, PAS_chr4_0418, PAS_chr4_0419, PAS_chr4_0420, PAS_chr4_0421, PAS_chr4_0422, PAS_chr4_0424, PAS_chr4_0426, PAS_chr4_0960, PAS_chr4_0431, PAS_chr4_0432, PAS_chr4_0433, PAS_chr4_0434, PAS_chr4_0437, PAS_chr4_0961, PAS_chr4_0438, PAS_chr4_0439, PAS_chr4_0440, PAS_chr4_0441,
PAS_chr4_0442, PAS_chr4_0444, PAS_chr4_0445, PAS_chr4_0449, PAS_chr4_0452, PAS_chr4_0453, PAS_chr4_0455, PAS_chr4_0456, PAS_chr4_0457, PAS_chr4_0963, PAS_chr4_0459, PAS_chr4_0462, PAS_chr4_0465, PAS_chr4_0467, PAS_chr4_0469, PAS_chr4_0470, PAS_chr4_0471, PAS_chr4_0966, PAS_chr4_0474, PAS_chr4_0480, PAS_chr4_0484, PAS_chr4_0486, PAS_chr4_0487, PAS_chr4_0488, PAS_chr4_0495,
PAS_chr4_0496, PAS_chr4_0969, PAS_chr4_0498, PAS_chr4_0500, PAS_chr4_0504, PAS_chr4_0505, PAS_chr4_0506, PAS_chr4_0510, PAS_chr4_0511, PAS_chr4_0512, PAS_chr4_0513, PAS_chr4_0970, PAS_chr4_0516, PAS_chr4_0518, PAS_chr4_0519, PAS_chr4_0520, PAS_chr4_0522, PAS_chr4_0524, PAS_chr4_0529, PAS_chr4_0530, PAS_chr4_0532, PAS_chr4_0533, PAS_chr4_0534, PAS_chr4_0535, PAS_chr4_0536,
PAS_chr4_0537, PAS_chr4_0539, PAS_chr4_0540, PAS_chr4_0541, PAS_chr4_0542, PAS_chr4_0544, PAS_chr4_0546, PAS_chr4_0548, PAS_chr4_0551, PAS_chr4_0555, PAS_chr4_0557, PAS_chr4_0558, PAS_chr4_0560, PAS_chr4_0562, PAS_chr4_0977, PAS_chr4_0564, PAS_chr4_0566, PAS_chr4_0567, PAS_chr4_0568, PAS_chr4_0571, PAS_chr4_0978, PAS_chr4_0572, PAS_chr4_0575, PAS_chr4_0576, PAS_chr4_0577,
PAS_chr4_0578, PAS_chr4_0580, PAS_chr4_0581, PAS_chr4_0587, PAS_chr4_0588, PAS_chr4_0590, PAS_chr4_0593, PAS_chr4_0598, PAS_chr4_0602, PAS_chr4_0603, PAS_chr4_0605, PAS_chr4_0610, PAS_chr4_0612, PAS_chr4_0613, PAS_chr4_0614, PAS_chr4_0617, PAS_chr4_0618, PAS_chr4_0620, PAS_chr4_0621, PAS_chr4_0622, PAS_chr4_0623, PAS_chr4_0624, PAS_chr4_0625, PAS_chr4_0626, PAS_chr4_0631,
PAS_chr4_0633, PAS_chr4_0634, PAS_chr4_0636, PAS_chr4_0637, PAS_chr4_0643, PAS_chr4_0650, PAS_chr4_0651, PAS_chr4_0652, PAS_chr4_0654, PAS_chr4_0656, PAS_chr4_0657, PAS_chr4_0658, PAS_chr4_0660, PAS_chr4_0661, PAS_chr4_0662, PAS_chr4_0664, PAS_chr4_0666, PAS_chr4_0668, PAS_chr4_0669, PAS_chr4_0670, PAS_chr4_0674, PAS_chr4_0675, PAS_chr4_0677, PAS_chr4_0981, PAS_chr4_0678,
PAS_chr4_0679, PAS_chr4_0681, PAS_chr4_0686, PAS_chr4_0687, PAS_chr4_0688, PAS_chr4_0982, PAS_chr4_0694, PAS_chr4_0695, PAS_chr4_0697, PAS_chr4_0699, PAS_chr4_0700, PAS_chr4_0702, PAS_chr4_0704, PAS_chr4_0708, PAS_chr4_0709, PAS_chr4_0710, PAS_chr4_0713, PAS_chr4_0714, PAS_chr4_0715, PAS_chr4_0717, PAS_chr4_0719, PAS_chr4_0720, PAS_chr4_0721, PAS_chr4_0727, PAS_chr4_0728,
PAS_chr4_0730, PAS_chr4_0731, PAS_chr4_0986, PAS_chr4_0732, PAS_chr4_0733, PAS_chr4_0735, PAS_chr4_0736, PAS_chr4_0987, PAS_chr4_0737, PAS_chr4_0738, PAS_chr4_0741, PAS_chr4_0743, PAS_chr4_0746, PAS_chr4_0752, PAS_chr4_0754, PAS_chr4_0759, PAS_chr4_0765, PAS_chr4_0770, PAS_chr4_0771, PAS_chr4_0775, PAS_chr4_0776, PAS_chr4_0777, PAS_chr4_0779, PAS_chr4_0780, PAS_chr4_0781,
PAS_chr4_0785, PAS_chr4_0787, PAS_chr4_0789, PAS_chr4_0993, PAS_chr4_0995, PAS_chr4_0790, PAS_chr4_0792, PAS_chr4_0794, PAS_chr4_0795, PAS_chr4_0798, PAS_chr4_0996, PAS_chr4_0801, PAS_chr4_0803, PAS_chr4_0806, PAS_chr4_0807, PAS_chr4_0812, PAS_chr4_0814, PAS_chr4_0815, PAS_chr4_0818, PAS_chr4_0819, PAS_chr4_0820, PAS_chr4_0823, PAS_chr4_0826, PAS_chr4_0829, PAS_chr4_0830,
PAS_chr4_0831, PAS_chr4_0998, PAS_chr4_0835, PAS_chr4_0840, PAS_chr4_0842, PAS_chr4_0844, PAS_chr4_0845, PAS_chr4_0847, PAS_chr4_0850, PAS_chr4_0851, PAS_chr4_0855, PAS_chr4_0856, PAS_chr4_0857, PAS_chr4_0858, PAS_chr4_0859, PAS_chr4_1000, PAS_chr4_0862, PAS_chr4_0863, PAS_chr4_0864, PAS_chr4_0865, PAS_chr4_0866, PAS_chr4_0869, PAS_chr4_0875, PAS_chr4_0881, PAS_chr4_0883,
PAS_chr4_0887, PAS_chr4_0889, PAS_chr4_0890, PAS_chr4_0891, PAS_chr4_0892, PAS_chr4_0893, PAS_chr4_0896, PAS_chr4_0897, PAS_chr4_0898, PAS_chr4_0906, PAS_FragD_0029, PAS_FragD_0027, PAS_FragD_0026, PAS_FragD_0025, PAS_FragD_0031, PAS_FragD_0024, PAS_FragD_0023, PAS_FragD_0022, PAS_FragD_0021, PAS_FragD_0020, PAS_FragD_0019, PAS_FragD_0017, PAS_FragD_0016, PAS_FragD_0015, PAS_FragD_0012,
PAS_FragD_0011

RNA-sequencing: WT vs TF deletion mutant (indirect evidence; PMID 34582889). Strain GS115. Condition: YNB + 1% ethanol. Genes positively regulated (136):
PAS_chr1-3_0011, PAS_chr1-3_0164, PAS_chr1-3_0201, PAS_chr1-3_0213, PAS_chr1-3_0218, PAS_chr1-3_0231, PAS_chr1-3_0309, PAS_chr1-1_0149, PAS_chr1-1_0159, PAS_chr1-1_0173, PAS_chr1-1_0238, PAS_chr1-1_0239, PAS_chr1-1_0486, PAS_chr1-1_0241, PAS_chr1-1_0242, PAS_chr1-1_0271, PAS_chr1-1_0488, PAS_chr1-1_0276, PAS_chr1-1_0489, PAS_chr1-1_0277, PAS_chr1-1_0326, PAS_chr1-1_0496, PAS_chr1-1_0328, PAS_chr1-1_0332, PAS_chr1-1_0371,
PAS_chr1-1_0388, PAS_chr1-1_0418, PAS_chr1-4_0041, PAS_chr1-4_0042, PAS_chr1-4_0059, PAS_chr1-4_0090, PAS_chr1-4_0695, PAS_chr1-4_0194, PAS_chr1-4_0663, PAS_chr1-4_0241, PAS_chr1-4_0326, PAS_chr1-4_0671, PAS_chr1-4_0370, PAS_chr1-4_0479, PAS_chr1-4_0481, PAS_chr1-4_0516, PAS_chr1-4_0530, PAS_chr1-4_0538, PAS_FragB_0064, PAS_chr2-1_0017, PAS_chr2-1_0041, PAS_chr2-1_0042, PAS_chr2-1_0078, PAS_chr2-1_0229, PAS_chr2-1_0230,
PAS_chr2-1_0233, PAS_chr2-1_0235, PAS_chr2-1_0280, PAS_chr2-1_0281, PAS_chr2-1_0326, PAS_chr2-1_0353, PAS_chr2-1_0445, PAS_chr2-1_0489, PAS_chr2-1_0503, PAS_chr2-1_0853, PAS_chr2-1_0507, PAS_chr2-1_0611, PAS_chr2-1_0650, PAS_chr2-1_0701, PAS_chr2-1_0748, PAS_chr2-1_0750, PAS_chr2-1_0782, PAS_chr2-1_0785, PAS_chr2-2_0336, PAS_chr2-2_0323, PAS_chr2-2_0272, PAS_chr2-2_0484, PAS_chr2-2_0267, PAS_chr2-2_0208, PAS_chr2-2_0207,
PAS_chr2-2_0474, PAS_chr2-2_0155, PAS_chr2-2_0151, PAS_chr2-2_0150, PAS_chr2-2_0071, PAS_chr2-2_0070, PAS_chr2-2_0043, PAS_chr3_0030, PAS_chr3_0050, PAS_chr3_1158, PAS_chr3_0228, PAS_chr3_0229, PAS_chr3_0260, PAS_chr3_0288, PAS_chr3_0348, PAS_chr3_0363, PAS_chr3_1183, PAS_chr3_0449, PAS_chr3_0578, PAS_chr3_0708, PAS_chr3_0778, PAS_chr3_0780, PAS_chr3_0822, PAS_chr3_0836, PAS_chr3_0848,
PAS_chr3_0932, PAS_chr3_0968, PAS_chr3_0970, PAS_chr3_1007, PAS_chr3_1029, PAS_chr3_1038, PAS_chr3_1060, PAS_chr4_0043, PAS_chr4_0044, PAS_chr4_0079, PAS_chr4_0080, PAS_chr4_0082, PAS_chr4_0083, PAS_chr4_0111, PAS_chr4_0112, PAS_chr4_0113, PAS_chr4_0147, PAS_chr4_0148, PAS_chr4_0166, PAS_chr4_0256, PAS_chr4_0287, PAS_chr4_0945, PAS_chr4_0947, PAS_chr4_0352, PAS_chr4_0409,
PAS_chr4_0503, PAS_chr4_0552, PAS_chr4_0588, PAS_chr4_0589, PAS_chr4_0625, PAS_chr4_0666, PAS_chr4_0687, PAS_chr4_0721, PAS_chr4_0724, PAS_chr4_0821, PAS_chr4_0878
